Role of Nrf2 in HCC
The Role of Nrf2 in Liver Disease: Novel Molecular Mechanisms and Therapeutic Approaches. Dongwei Xu, et al. Front Pharmacol. 2018;9:1428. PMC6331455, F5

Role of Nrf2 in HCC. P62 and FGF19 were reported to activate Nrf2 and promote HCC by competing with Keap1 or through FGFR4–GSK3β signal pathway. MiR-340, miR-144, camptothecin, valproic acid, and indazolo[3,2-b]quinazolinones, which were revealed in suppressing Nrf2-dependent pathway and sensitizing HCC cells to anticancer treatments.

Automatic matches of the figure's words to Homo sapiens gene names (unchecked): KEAP1, FGF19, FGFR4, GSK3B
